GE2270A biosynthetic gene cluster from Nonomuraea sp. WU8817 (MIBiG BGC0000604)

Organism: Nonomuraea sp. WU8817 (NCBI taxon 653884)
Biosynthetic class: ribosomal, RiPP (RiPP type Thiopeptide)
Locus: FJ461359.1. Evidence linking the locus to the compound: Knock-out studies
Annotation: completeness complete, quality questionable.

Compounds
- GE2270A: C56H55N15O10S6, 1289.2581 Da; SMILES CC1=C2C(=O)NCC(=O)NC(C3=NC(=CS3)C4=NC(=CS4)C5=C(C=CC(=N5)C6=NC(=CS6)C7=NC(CO7)C(=O)N8CCCC8C(=O)N)C9=NC(=CS9)C(=O)NC(C3=NC(=C(S3)COC)C(=O)NC(C(=N2)S1)CC(=O)NC)C(C)C)C(C1=CC=CC=C1)O; bioactivity: antibacterial

Genes, in cluster order
- tpdR (ACS83759.1): TetR transcriptional regulator. predicted role: regulatory
- tpdO (ACS83760.1): cyclodehydratase. predicted role: biosynthetic; domains YcaO, TIGR03604
- tpdP (ACS83761.1): dehydratase. predicted role: biosynthetic; domains Lant_dehydr_N
- tpdQ (ACS83762.1): cytochrome P450 monooxygenase. predicted role: biosynthetic, additional; domains p450
- tpdS (ACS83763.1): hypothetical protein
- tpdT (ACS83764.1): N-methyl transferase
- tpdU (ACS83765.1): coproporphyrinogen III oxidase. predicted role: biosynthetic; domains PF04055
- tpdA (ACS83766.1): GE2270 prepropeptide
- tpdB (ACS83767.1): dehydratase. predicted role: biosynthetic; domains Lant_dehydr_N
- tpdC (ACS83768.1): dehydratase. predicted role: biosynthetic; domains Lant_dehydr_C
- tpdD (ACS83769.1): hypothetical protein. predicted role: biosynthetic; domains Lant_dehydr_C
- tpdE (ACS83770.1): dehydrogenase. predicted role: biosynthetic; domains PF00881
- tpdF (ACS83771.1): hypothetical protein. predicted role: biosynthetic, additional; domains Thiopeptide_F_RRE, Heterocycloanthracin_C_RRE
- tpdG (ACS83772.1): cyclodehydratase. predicted role: biosynthetic; domains YcaO, TIGR03604
- tpdK (ACS83773.1): hypothetical protein. predicted role: biosynthetic; domains thio_amide
- tpdL (ACS83774.1): coproporphyrinogen III oxidase. predicted role: biosynthetic; domains PF04055
- tpdM (ACS83775.1): O-methyl transferase. predicted role: biosynthetic, additional
- tpdN (ACS83776.1): deaminase reductase

References: PMID 19338336